Mitofusin‐2 (Mfn2) regulatory pathway
Structure, function, and regulation of mitofusin‐2 in health and disease. Gursimran Chandhok, et al. Biol Rev Camb Philos Soc. 2018 May;93(2):933-949. PMC6446723, F3

Mitofusin‐2 (Mfn2) regulatory pathway. Peroxisome proliferator‐activated receptor gamma coactivator 1α (PGC‐1α) and PGC‐1β are positive regulators of Mfn2 activity. Mfn2 is induced by PGC‐1α in response to exercise, cold exposure or β3 adrenergic agonists, whereas under basal conditions PGC‐1β activates Mfn2. This involves activation of the Mfn2 promoter through an estrogen‐related receptor α (ERRα)‐binding element.
